Pathway figure: Metabolomic-Based Comparison of Traditional and Industrial Doenjang Samples with Antioxidative Activities
Paper: Metabolomic-Based Comparison of Traditional and Industrial Doenjang Samples with Antioxidative Activities. Song-Hui Soung, et al. Foods. 2021 Jun;10(6):1377. PMC8232091, F2

Caption: Scheme of the primary and secondary metabolic pathway and relative metabolite contents of traditional and industrial doenjang. The metabolic pathway was adopted from the KEGG database. The Y-axis of the graph represents peak areas of respective metabolites. Color of metabolite names represents comparatively abundant metabolites in traditional (red) and industrial (blue) doenjang.
